Organism: Homo sapiens

Ligands in cell-cell communication lists:
(-)-Morphine: listed by MetaLinksDB; metabolite binding; score 382
2-Arachidonyl Glycerol ether: listed by MetaLinksDB; metabolite binding; score 205
Acetaldehyde: listed by MetaLinksDB; metabolite binding; score 322
Adenosine: listed by MetaLinksDB; metabolite binding; score 237
Alfentanil: listed by MetaLinksDB; metabolite binding; score 273
Amitriptyline: listed by MetaLinksDB; metabolite binding; score 286
Amoxapine: listed by MetaLinksDB; metabolite binding; score 214
Amphetamine: listed by MetaLinksDB; metabolite binding; score 275
Anandamide: listed by MetaLinksDB; metabolite binding; score 211
Carvedilol: listed by MetaLinksDB; metabolite binding; score 274
Chlorpromazine: listed by MetaLinksDB; metabolite binding; score 267
Ciprofloxacin: listed by MetaLinksDB; metabolite binding; score 282
Clenbuterol: listed by MetaLinksDB; metabolite binding; score 276
Cyclohexylamine: listed by MetaLinksDB; metabolite binding; score 307
D-Mannose: listed by MetaLinksDB; metabolite binding; score 322
Desipramine: listed by MetaLinksDB; metabolite binding; score 280
Dopamine: listed by MetaLinksDB; metabolite binding; score 274
Glycine: listed by MetaLinksDB; metabolite binding; score 283
Histamine: listed by MetaLinksDB; metabolite binding; score 374; metabolite activation
Norepinephrine: listed by MetaLinksDB; metabolite binding; score 249
Nortriptyline: listed by MetaLinksDB; metabolite binding; score 286
Oxymetazoline: listed by MetaLinksDB; metabolite binding; score 270
PA(16:0/16:0): listed by MetaLinksDB; metabolite binding; score 322
PE(16:0/16:0): listed by MetaLinksDB; metabolite binding; score 322
Palmitic acid: listed by MetaLinksDB; metabolite binding; score 467; metabolite activation
Polyoxyethylene 40 monostearate: listed by MetaLinksDB; metabolite binding; score 287
Prazosin: listed by MetaLinksDB; metabolite binding; score 366
Prostaglandin E1: listed by MetaLinksDB; metabolite binding; score 271
Prostaglandin E2: listed by MetaLinksDB; metabolite binding; score 309
Retinal: listed by MetaLinksDB; metabolite binding; score 322
Serotonin: listed by MetaLinksDB; metabolite binding; score 310
TPH1 (Tryptophan 5-hydroxylase 1): listed by HPMR (via LIANA)
Tamsulosin: listed by MetaLinksDB; metabolite binding; score 325
Thioproperazine: listed by MetaLinksDB; metabolite binding; score 275
Thymidine: listed by MetaLinksDB; metabolite binding; score 205
Trazodone: listed by MetaLinksDB; metabolite binding; score 209
Trehalose: listed by MetaLinksDB; metabolite binding; score 322
Valsartan: listed by MetaLinksDB; metabolite binding; score 417; metabolite activation
beta-Ionone: listed by MetaLinksDB; metabolite binding; score 322

Receptor: GPR26
Protein name: G protein-coupled receptor 26